Organism: Homo sapiens

Regulation collected from pathway and interaction resources:
MYC (Myc proto-oncogene protein) induces transcription of [this gene product] [DoRothEA-A, ENCODE-proximal, ExTRI, HTRI, HTRIdb, RegNetwork, TFactS, TRED, DoRothEA confidence A; PMID 12747840, 16403426]
E2F1 (Transcription factor E2F1) induces transcription of [this gene product] [ExTRI, NTNU.Curated, TFactS, DoRothEA confidence D; PMID 16403426]
FOXP3 (Forkhead box protein P3) regulates transcription of [this gene product] [HTRIdb; PMID 20554955]
Small molecules without a cited paper, each acts on [this gene product]: 119182, 60750, 6253, 657237 [CancerDrugsDB]
Binding partners, no direction known: CHRAC1 [HINT, HPRD, HuRI, IntAct, SPIKE; PMID 10880450, 33961781, 21516116, 25416956, 32296183, 16189514]; DR1 [HPRD, HuRI, IntAct, SPIKE; PMID 16189514, 31515488, 32296183]; DRAP1 [HINT, HPRD, HuRI, IntAct, SPIKE; PMID 33961781, 16189514, 25416956, 32296183, 16713569]; POLE [HINT, SPIKE; PMID 10801849, 21705323, 33961781, 17145710]; POLE2 [HINT, SPIKE; PMID 10801849, 33961781, 17145710]; POLE4 [HINT, HPRD, HuRI, IntAct, SPIKE; PMID 10801849, 33961781, 32296183, 17145710]

Intercellular roles and location: intracellular, transmembrane

Target: POLE3
Identifier: Q9NRF9
Protein name: DNA polymerase epsilon subunit 3